MNXR187144: reaction in the MetaNetX namespace

Reaction: malonamoyl-CoA (MNXM6324) + ACP (MNXM740696) = CoA (MNXM727276)
Not balanced or not checked.
Compounds:
- malonamoyl-CoA (MNXM6324; chebi:28334), C24H39N8O18P3S, charge 0, SMILES CC(C)(COP(=O)(O)OP(=O)(O)OC[C@H]1O[C@@H](N2C=NC3=C2N=CN=C3N)[C@H](O)[C@@H]1OP(=O)(O)O)[C@@H](O)C(=O)NCCC(=O)NCCSC(=O)CC(N)=O
- ACP (MNXM740696; seedM:cpd11493)
- CoA (MNXM727276; chebi:57287), C21H32N7O16P3S, charge -4, SMILES CC(C)(COP(=O)([O-])OP(=O)([O-])OC[C@H]1O[C@@H](N2C=NC3=C2N=CN=C3N)[C@H](O)[C@@H]1OP(=O)([O-])[O-])[C@@H](O)C(=O)NCCC(=O)NCCS
EC numbers: 2.3.1.M29

The same reaction in each source database:
- ModelSEED rxn46897: Malonamoyl-CoA + ACP = CoA
